iECSF_1327: Cofactor and Prosthetic Group Biosynthesis (part 1 of 2)
Organism: Escherichia coli SE15
228 reactions and 180 genes.

1. 4-amino-4-deoxychorismate synthase, EC 2.6.1.85
   Chorismate + L-Glutamine => 4-amino-4-deoxychorismate + L-Glutamate  (cytosol)
   Genes: ECSF_3187 and ECSF_1668

2. 4-aminobenzoate synthase, EC 4.1.3.38
   4-amino-4-deoxychorismate => 4-Aminobenzoate + H+ + Pyruvate  (cytosol)
   Genes: ECSF_0995

3. Dihydropteroate synthase, EC 2.5.1.15
   4-Aminobenzoate + 6-hydroxymethyl-dihydropterin pyrophosphate => Dihydropteroate + Diphosphate  (cytosol)
   Genes: ECSF_3009

4. Dihydrofolate synthase, EC 6.3.2.12, 6.3.2.17
   ATP + Dihydropteroate + L-Glutamate => ADP + 7,8-Dihydrofolate + H+ + Phosphate  (cytosol)
   Genes: ECSF_2192

5. Dihydrofolate reductase, EC 1.5.1.3
   7,8-Dihydrofolate + H+ + NADPH <=> NADP+ + 5,6,7,8-Tetrahydrofolate  (cytosol)
   Genes: ECSF_1467 or ECSF_0053

6. 1-deoxy-D-xylulose 5-phosphate synthase, EC 2.2.1.7
   Glyceraldehyde 3-phosphate + H+ + Pyruvate => CO2 + 1-deoxy-D-xylulose 5-phosphate  (cytosol)
   Genes: ECSF_0380

7. 1-deoxy-D-xylulose reductoisomerase, EC 1.1.1.267
   1-deoxy-D-xylulose 5-phosphate + H+ + NADPH => 2-C-methyl-D-erythritol 4-phosphate + NADP+  (cytosol)
   Genes: ECSF_0188

8. 2-C-methyl-D-erythritol 4-phosphate cytidylyltransferase, EC 2.7.7.60
   2-C-methyl-D-erythritol 4-phosphate + CTP + H+ => 4-(cytidine 5'-diphospho)-2-C-methyl-D-erythritol + Diphosphate  (cytosol)
   Genes: ECSF_2543

9. 4-(cytidine 5'-diphospho)-2-C-methyl-D-erythritol kinase, EC 2.7.1.148
   4-(cytidine 5'-diphospho)-2-C-methyl-D-erythritol + ATP => 2-phospho-4-(cytidine 5'-diphospho)-2-C-methyl-D-erythritol + ADP + H+  (cytosol)
   Genes: ECSF_1184

10. 2-C-methyl-D-erythritol 2,4-cyclodiphosphate synthase, EC 4.6.1.12
   2-phospho-4-(cytidine 5'-diphospho)-2-C-methyl-D-erythritol => 2-C-methyl-D-erythritol 2,4-cyclodiphosphate + CMP  (cytosol)
   Genes: ECSF_2542

11. 2C-methyl-D-erythritol 2,4 cyclodiphosphate dehydratase
   2-C-methyl-D-erythritol 2,4-cyclodiphosphate + 2 Flavodoxin reduced + H+ => 2 Flavodoxin semi oxidized + 1-hydroxy-2-methyl-2-(E)-butenyl 4-diphosphate + H2O  (cytosol)
   Genes: (ECSF_2690 and ECSF_2359) or (ECSF_0622 and ECSF_2359)

12. 1-hydroxy-2-methyl-2-(E)-butenyl 4-diphosphate reductase (dmpp), EC 1.17.1.2
   1-hydroxy-2-methyl-2-(E)-butenyl 4-diphosphate + H+ + NADH => Dimethylallyl diphosphate + H2O + NAD+  (cytosol)
   Genes: ECSF_0030

13. Dimethylallyltranstransferase, EC 2.5.1.1
   Dimethylallyl diphosphate + Isopentenyl diphosphate => Geranyl diphosphate + Diphosphate  (cytosol)
   Genes: ECSF_0381

14. Geranyltranstransferase, EC 2.5.1.10
   Geranyl diphosphate + Isopentenyl diphosphate => Farnesyl diphosphate + Diphosphate  (cytosol)
   Genes: ECSF_0381

15. Heme O synthase, EC 2.5.1.-
   Farnesyl diphosphate + H2O + Protoheme => Heme O + Diphosphate  (cytosol)
   Genes: ECSF_0388

16. Octaprenyl pyrophosphate synthase, EC 2.5.1.90
   Farnesyl diphosphate + 5 Isopentenyl diphosphate => All-trans-Octaprenyl diphosphate + 5 Diphosphate  (cytosol)
   Genes: ECSF_3019

17. 1,4-dihydroxy-2-naphthoate octaprenyltransferase, EC 2.5.1.74
   1,4-Dihydroxy-2-naphthoate + H+ + All-trans-Octaprenyl diphosphate => 2-Demethylmenaquinol 8 + CO2 + Diphosphate  (cytosol)
   Genes: ECSF_3790

18. S-adenosylmethione:2-demthylmenaquinole methyltransferase (menaquinone 8), EC 2.1.1.163
   2-Demethylmenaquinol 8 + S-Adenosyl-L-methionine => S-Adenosyl-L-homocysteine + H+ + Menaquinol 8  (cytosol)
   Genes: ECSF_3692

19. Hydroxybenzoate octaprenyltransferase, EC 2.5.1.39
   4-Hydroxybenzoate + All-trans-Octaprenyl diphosphate => 3-Octaprenyl-4-hydroxybenzoate + Diphosphate  (cytosol)
   Genes: ECSF_3896

20. Octaprenyl-hydroxybenzoate decarboxylase, EC 4.1.1.98
   3-Octaprenyl-4-hydroxybenzoate + H+ => 2-Octaprenylphenol + CO2  (cytosol)
   Genes: ECSF_3700 and ECSF_2187

21. 2-Octaprenylphenol hydroxylase
   2-Octaprenylphenol + 0.5 O2 => 2-Octaprenyl-6-hydroxyphenol  (cytosol)
   Genes: ECSF_3694

22. 2-octaprenyl-6-hydroxyphenol methylase, EC 2.1.1.222
   2-Octaprenyl-6-hydroxyphenol + S-Adenosyl-L-methionine => 2-Octaprenyl-6-methoxyphenol + S-Adenosyl-L-homocysteine + H+  (cytosol)
   Genes: ECSF_2113

23. 2-octaprenyl-6-methoxyphenol hydroxylase
   2-Octaprenyl-6-methoxyphenol + 0.5 O2 => 2-Octaprenyl-6-methoxy-1,4-benzoquinol  (cytosol)
   Genes: ECSF_2701

24. 2-Octaprenyl-6-methoxy-benzoquinol methylase, EC 2.1.1.201
   2-Octaprenyl-6-methoxy-1,4-benzoquinol + S-Adenosyl-L-methionine => 2-Octaprenyl-3-methyl-6-methoxy- 1,4-benzoquinol + S-Adenosyl-L-homocysteine + H+  (cytosol)
   Genes: ECSF_3692

25. 2-Octaprenyl-3-methyl-6-methoxy-1,4-benzoquinol hydroxylase
   2-Octaprenyl-3-methyl-6-methoxy- 1,4-benzoquinol + 0.5 O2 => 2-Octaprenyl-3-methyl-5-hydroxy-6-methoxy-1,4-benzoquinol  (cytosol)
   Genes: ECSF_0600

26. 3-Dimethylubiquinonol 3-methyltransferase, EC 2.1.1.64
   2-Octaprenyl-3-methyl-5-hydroxy-6-methoxy-1,4-benzoquinol + S-Adenosyl-L-methionine => S-Adenosyl-L-homocysteine + H+ + Ubiquinol-8  (cytosol)
   Genes: ECSF_2113

27. 2-Octaprenyl-3-methyl-6-methoxy-1,4-benzoquinol hydroxylase (anaerobic)
   2-Octaprenyl-3-methyl-6-methoxy- 1,4-benzoquinol + 2 ATP + 3 H2O + NAD+ => 2-Octaprenyl-3-methyl-5-hydroxy-6-methoxy-1,4-benzoquinol + 2 ADP + 3 H+ + NADH + 2 Phosphate  (cytosol)

28. 2-octaprenyl-6-methoxyphenol hydroxylase (anaerobic)
   2-Octaprenyl-6-methoxyphenol + 2 ATP + 3 H2O + NAD+ => 2-Octaprenyl-6-methoxy-1,4-benzoquinol + 2 ADP + 3 H+ + NADH + 2 Phosphate  (cytosol)

29. 2-Octaprenylphenol hydroxylase (anaerobic)
   2-Octaprenylphenol + 2 ATP + 3 H2O + NAD+ => 2-Octaprenyl-6-hydroxyphenol + 2 ADP + 3 H+ + NADH + 2 Phosphate  (cytosol)

30. Undecaprenyl diphosphate synthase, EC 2.5.1.31
   Farnesyl diphosphate + 8 Isopentenyl diphosphate => 8 Diphosphate + Undecaprenyl diphosphate  (cytosol)
   Genes: ECSF_0189

31. Isopentenyl-diphosphate D-isomerase, EC 5.3.3.2
   Isopentenyl diphosphate <=> Dimethylallyl diphosphate  (cytosol)
   Genes: ECSF_2684

32. 1-hydroxy-2-methyl-2-(E)-butenyl 4-diphosphate reductase (ipdp), EC 1.17.1.2
   1-hydroxy-2-methyl-2-(E)-butenyl 4-diphosphate + H+ + NADH => H2O + Isopentenyl diphosphate + NAD+  (cytosol)
   Genes: ECSF_0030

33. 2C-methyl-D-erythritol 2,4 cyclodiphosphate dehydratase
   2-C-methyl-D-erythritol 2,4-cyclodiphosphate + NADH => 1-hydroxy-2-methyl-2-(E)-butenyl 4-diphosphate + H2O + NAD+  (cytosol)
   Genes: ECSF_2359

34. Pyridoxine 5'-phosphate synthase
   1-deoxy-D-xylulose 5-phosphate + NAD+ + O-Phospho-4-hydroxy-L-threonine => CO2 + 2 H2O + H+ + NADH + Pyridoxine 5'-phosphate + Phosphate  (cytosol)
   Genes: ECSF_0059 and ECSF_2403

35. Pyridoxine 5'-phosphate oxidase (anaerboic
   NAD+ + Pyridoxine 5'-phosphate => H+ + NADH + Pyridoxal 5'-phosphate  (cytosol)

36. D-alanine transaminase
   D-Alanine + Pyridoxal 5'-phosphate => Pyridoxamine 5'-phosphate + Pyruvate  (cytosol)
   Genes: ECSF_2389 or ECSF_0795

37. Hypothetical enyme, EC 3.1.3.74
   H2O + Pyridoxamine 5'-phosphate => Phosphate + Pyridoxamine  (cytosol)

38. Pyridoxamine kinase, EC 2.7.1.35
   ATP + Pyridoxamine => ADP + H+ + Pyridoxamine 5'-phosphate  (cytosol)
   Genes: ECSF_2282

39. Pyridoxamine 5'-phosphate oxidase, EC 1.4.3.5
   H2O + O2 + Pyridoxamine 5'-phosphate => Hydrogen peroxide + Ammonium + Pyridoxal 5'-phosphate  (cytosol)
   Genes: ECSF_1501

40. Alanine transaminase
   L-Alanine + Pyridoxal 5'-phosphate => Pyridoxamine 5'-phosphate + Pyruvate  (cytosol)
   Genes: ECSF_0795 or ECSF_2389

41. Pyridoxal 5-phosphate phosphatase, EC 3.1.3.74
   H2O + Pyridoxal 5'-phosphate => Phosphate + Pyridoxal  (cytosol)
   Genes: ECSF_0407 or ECSF_3666 or ECSF_0692

42. Pyridoxal kinase, EC 2.7.1.35
   ATP + Pyridoxal => ADP + H+ + Pyridoxal 5'-phosphate  (cytosol)
   Genes: ECSF_1499 or ECSF_2282

43. Pyridoxine 5'-phosphate oxidase, EC 1.4.3.5
   O2 + Pyridoxine 5'-phosphate => Hydrogen peroxide + Pyridoxal 5'-phosphate  (cytosol)
   Genes: ECSF_1501

44. Pyridoxine 5-phosphate phosphatase, EC 3.1.3.74
   H2O + Pyridoxine 5'-phosphate => Phosphate + Pyridoxine  (cytosol)
   Genes: ECSF_0692

45. Pyridoxine kinase, EC 2.7.1.35
   ATP + Pyridoxine => ADP + H+ + Pyridoxine 5'-phosphate  (cytosol)
   Genes: ECSF_2282

46. Thiazole phosphate synthesis
   ATP + Dehydroglycine + 1-deoxy-D-xylulose 5-phosphate + H+ + IscS with bound sulfur + NADPH => 4-Methyl-5-(2-phosphoethyl)-thiazole + AMP + CO2 + 2 H2O + IscS sulfur acceptor protein + NADP+ + Diphosphate  (cytosol)
   Genes: ECSF_2374 and ECSF_3846 and ECSF_3843 and ECSF_0383 and ECSF_3845

47. Thiamine-phosphate diphosphorylase, EC 2.5.1.3
   2-Methyl-4-amino-5-hydroxymethylpyrimidine diphosphate + 4-Methyl-5-(2-phosphoethyl)-thiazole + H+ => Diphosphate + Thiamin monophosphate  (cytosol)
   Genes: ECSF_3847

48. Thiamine-phosphate kinase, EC 2.7.4.16
   ATP + Thiamin monophosphate => ADP + Thiamine diphosphate  (cytosol)
   Genes: ECSF_0377

49. Thiamin pyrophosphatase, EC 3.6.1.-, 3.6.1.15
   H2O + Thiamine diphosphate => H+ + Phosphate + Thiamin monophosphate  (cytosol)
   Genes: ECSF_1034

50. ThDP adenylyl transferase, EC 2.7.7
   ADP + H+ + Thiamine diphosphate => Adenosine thiamine triphosphate + Phosphate  (cytosol)

51. ISC Cysteine desulfuration
   L-Cysteine + IscS sulfur acceptor protein => L-Alanine + IscS with bound sulfur  (cytosol)
   Genes: ECSF_2374

52. 8-amino-7-oxononanoate synthase, EC 2.3.1.47
   L-Alanine + Pimeloyl-[acyl-carrier protein] => 8-Amino-7-oxononanoate + Acyl carrier protein + CO2  (cytosol)
   Genes: ECSF_0702

53. Adenosylmethionine-8-amino-7-oxononanoate transaminase, EC 2.6.1.62
   8-Amino-7-oxononanoate + S-Adenosyl-L-methionine <=> S-Adenosyl-4-methylthio-2-oxobutanoate + 7,8-Diaminononanoate  (cytosol)
   Genes: ECSF_0700

54. Dethiobiotin synthase, EC 6.3.3.3
   ATP + CO2 + 7,8-Diaminononanoate => ADP + Dethiobiotin + 3 H+ + Phosphate  (cytosol)
   Genes: ECSF_0704

55. Biotin synthase
   [2Fe-2S] iron-sulfur cluster + S-Adenosyl-L-methionine + Dethiobiotin => [2Fe-1S] desulfurated iron-sulfur cluster + Biotin + 5'-Deoxyadenosine + H+ + L-Methionine  (cytosol)
   Genes: ECSF_0701

56. ISC [2Fe-2S] regeneration
   [2Fe-1S] desulfurated iron-sulfur cluster + IscS with bound sulfur + IscU scaffold protein => 4 H+ + IscS sulfur acceptor protein + IscU with bound [2Fe-2S] cluster  (cytosol)
   Genes: ECSF_2374 and ECSF_2373

57. ISC [2Fe-2S] Synthesis II
   FADH2 + 2 Fe2+ + 2 IscS with bound sulfur + IscU with bound [2Fe-2S] cluster => FAD + 6 H+ + 2 IscS sulfur acceptor protein + IscU with two bound [2Fe-2S] clusters  (cytosol)
   Genes: ECSF_3645 and ECSF_2374 and ECSF_2373

58. ISC [4Fe-4S] Reduction
   FADH2 + 2 H+ + IscU with two bound [2Fe-2S] clusters => FAD + IscU with bound [4Fe-4S] cluster  (cytosol)
   Genes: ECSF_2373

59. ISC [4Fe-4S] Transfer
   4 H+ + IscU with bound [4Fe-4S] cluster => [4Fe-4S] iron-sulfur cluster + IscU scaffold protein  (cytosol)
   Genes: ECSF_2372 and ECSF_2373

60. Iron-sulfur cluster damage (peroxide, spontaneous)
   2 [4Fe-4S] iron-sulfur cluster + Hydrogen peroxide + 2 H+ => 2 [3Fe-4S] damaged iron-sulfur cluster + 2 Iron (Fe3+) + 2 H2O  (cytosol)
   Genes: none (spontaneous)

61. Iron-sulfur cluster repair
   [3Fe-4S] damaged iron-sulfur cluster + Fe2+ => [4Fe-4S] iron-sulfur cluster  (cytosol)
   Genes: ECSF_4103

62. Iron-sulfur cluster damage (nitrous oxide, spontaneous)
   2 [4Fe-4S] iron-sulfur cluster + 2 H+ + 2 Nitric oxide => 2 [3Fe-4S] damaged iron-sulfur cluster + 2 Iron (Fe3+) + H2O + Nitrous oxide  (cytosol)
   Genes: none (spontaneous)

63. Fe(III) reduction
   FADH2 + 2 Iron (Fe3+) => FAD + 2 Fe2+ + 2 H+  (cytosol)
   Genes: ECSF_3701

64. Ferrochelatase, EC 4.99.1.1
   Fe2+ + Protoporphyrin => 2 H+ + Protoheme  (cytosol)
   Genes: ECSF_0435

65. ISC [2Fe-2S] Synthesis
   FADH2 + 2 Fe2+ + 2 IscS with bound sulfur + IscU scaffold protein => FAD + 6 H+ + 2 IscS sulfur acceptor protein + IscU with bound [2Fe-2S] cluster  (cytosol)
   Genes: ECSF_3645 and ECSF_2374 and ECSF_2373

66. ISC [2Fe-2S] Transfer
   4 H+ + IscU with bound [2Fe-2S] cluster => [2Fe-2S] iron-sulfur cluster + IscU scaffold protein  (cytosol)
   Genes: ECSF_2372 and ECSF_2373

67. SUF [2Fe-2S] Synthesis
   ATP + FADH2 + 2 Fe2+ + H2O + SufBCD scaffold complex + 2 SufSE with bound sulfur => ADP + FAD + 7 H+ + Phosphate + SufBCD with bound [2Fe-2S] cluster + 2 SufSE sulfur acceptor complex  (cytosol)
   Genes: ECSF_3645 and ECSF_1543 and ECSF_1542 and ECSF_1541 and ECSF_1539 and ECSF_1540

68. SUF [2Fe-2S] Synthesis II
   ATP + FADH2 + 2 Fe2+ + H2O + SufBCD with bound [2Fe-2S] cluster + 2 SufSE with bound sulfur => ADP + FAD + 7 H+ + Phosphate + SufBCD with two bound [2Fe-2S] clusters + 2 SufSE sulfur acceptor complex  (cytosol)
   Genes: ECSF_3645 and ECSF_1543 and ECSF_1542 and ECSF_1541 and ECSF_1539 and ECSF_1540

69. SUF [4Fe-4S] Reduction
   FADH2 + 2 H+ + SufBCD with two bound [2Fe-2S] clusters => FAD + SufBCD with bound [4Fe-4S] cluster  (cytosol)
   Genes: ECSF_1543 and ECSF_1542 and ECSF_1541

70. SUF [4Fe-4S] Transfer
   4 H+ + SufBCD with bound [4Fe-4S] cluster => [4Fe-4S] iron-sulfur cluster + SufBCD scaffold complex  (cytosol)
   Genes: ECSF_1544 and ECSF_1543 and ECSF_1542 and ECSF_1541

71. Lipoate synthase
   [4Fe-4S] iron-sulfur cluster + 2 S-Adenosyl-L-methionine + H+ + NAD+ + Octanoate (protein bound) => [2Fe-2S] iron-sulfur cluster + 2 5'-Deoxyadenosine + 2 Fe2+ + Lipoate (protein bound) + 2 L-Methionine + NADH  (cytosol)
   Genes: ECSF_0567

72. 5'-deoxyadenosine nuclosidase
   5'-Deoxyadenosine + H2O => 5'-deoxyribose + Adenine  (cytosol)
   Genes: ECSF_0176

73. Sirohydrochlorin ferrochelatase, EC 4.99.1.4
   Fe2+ + Sirohydrochlorin => 3 H+ + Siroheme  (cytosol)
   Genes: ECSF_3195

74. SUF [2Fe-2S] regeneration
   [2Fe-1S] desulfurated iron-sulfur cluster + ATP + H2O + SufBCD scaffold complex + SufSE with bound sulfur => ADP + 5 H+ + Phosphate + SufBCD with bound [2Fe-2S] cluster + SufSE sulfur acceptor complex  (cytosol)
   Genes: ECSF_1543 and ECSF_1542 and ECSF_1541 and ECSF_1539 and ECSF_1540

75. SUF [2Fe-2S] Transfer
   4 H+ + SufBCD with bound [2Fe-2S] cluster => [2Fe-2S] iron-sulfur cluster + SufBCD scaffold complex  (cytosol)
   Genes: ECSF_1544 and ECSF_1543 and ECSF_1542 and ECSF_1541

76. SUF Cysteine desulfuration
   L-Cysteine + SufSE sulfur acceptor complex => L-Alanine + SufSE with bound sulfur  (cytosol)
   Genes: ECSF_1539 and ECSF_1540

77. MoaD sulfuration (nadh, assumed)
   IscS with bound sulfur + MoaD Protein with bound AMP + NADH => AMP + IscS sulfur acceptor protein + MoaD Protein with thiocarboxylate + NAD+  (cytosol)
   Genes: ECSF_2374 and ECSF_0710

78. Molybdopterin synthase
   Cyclic pyranopterin monophosphate + Copper + 2 MoaD Protein with thiocarboxylate => 5 H+ + 2 MoaD Protein with carboxylate + Molybdopterin  (cytosol)
   Genes: ECSF_0710 and ECSF_0711

79. Molybdopterin synthase sulfurylase
   ATP + H+ + MoaD Protein with carboxylate => MoaD Protein with bound AMP + Diphosphate  (cytosol)
   Genes: ECSF_0750

80. Molybdopterin adenylyltransferase, EC 2.7.7.75
   ATP + H+ + Molybdopterin => Adenylated molybdopterin + Diphosphate  (cytosol)
   Genes: ECSF_0009

81. Bis-molybdenum cofactor synthase
   Molybdenum cofactor + Adenylated molybdopterin => AMP + Bis-molybdenum cofactor + Copper  (cytosol)
   Genes: ECSF_0751

82. Bis-molybdopterin guanine dinucleotide synthase (single GDP)
   Bis-molybdenum cofactor + GTP + H+ => Bis-molybdopterin mono-guanine dinucleotide + Diphosphate  (cytosol)
   Genes: ECSF_3709 or (ECSF_3709 and ECSF_3708)

83. Bis-molybdopterin guanine dinucleotide synthase
   Bis-molybdopterin mono-guanine dinucleotide + GTP + H+ => Bis-molybdopterin guanine dinucleotide + Diphosphate  (cytosol)
   Genes: ECSF_3709 or (ECSF_3709 and ECSF_3708)

84. Tungsten bispterin cofactor synthase
   Adenylated molybdopterin + Tungsten binding cofactor => AMP + Tungsten bispterin cofactor + Copper  (cytosol)
   Genes: ECSF_0751

85. Tungsten bispterin guanine dinucleotide synthase (single GDP)
   Tungsten bispterin cofactor + GTP + H+ => Tungsten bispterin cofactor mono-guanine dinucleotide + Diphosphate  (cytosol)
   Genes: ECSF_3709 or (ECSF_3709 and ECSF_3708)

86. Tungsten bispterin guanine dinucleotide synthase
   Tungsten bispterin cofactor mono-guanine dinucleotide + GTP + H+ => Tungsten bispterin cofactor guanine dinucleotide + Diphosphate  (cytosol)
   Genes: ECSF_3709 or (ECSF_3709 and ECSF_3708)

87. Molybdenum cofactor synthase
   2 H+ + Molybdate + Adenylated molybdopterin => AMP + Copper + H2O + Molybdenum cofactor  (cytosol)
   Genes: ECSF_0751

88. Molybdopterin cytidine dinucleotide synthase
   CTP + H+ + Molybdenum cofactor => Molybdopterin cytosine dinucleotide + Diphosphate  (cytosol)
   Genes: ECSF_2673

89. Molybdopterin guanine dinucleotide synthase
   GTP + H+ + Molybdenum cofactor => Molybdopterin guanine dinucleotide + Diphosphate  (cytosol)
   Genes: ECSF_3709 or (ECSF_3709 and ECSF_3708)

90. Tungsten pterin cofactor synthase
   2 H+ + Adenylated molybdopterin + Tungstate => AMP + Copper + H2O + Tungsten binding cofactor  (cytosol)
   Genes: ECSF_0751

91. Thiazole phosphate synthesis
   ATP + L-Cysteine + 1-deoxy-D-xylulose 5-phosphate + L-Tyrosine => 4-Hydroxy-benzyl alcohol + 4-Methyl-5-(2-phosphoethyl)-thiazole + L-Alanine + AMP + CO2 + H2O + H+ + Diphosphate  (cytosol)
   Genes: ECSF_2374 and ECSF_3846 and (ECSF_3843 and ECSF_3844) and ECSF_0383 and ECSF_3845

92. Gamma-glutamylcysteine synthetase, EC 6.3.2.2
   ATP + L-Cysteine + L-Glutamate => ADP + Gamma-L-Glutamyl-L-cysteine + H+ + Phosphate  (cytosol)
   Genes: ECSF_2486

93. Glutathione synthetase, EC 6.3.2.3
   ATP + Gamma-L-Glutamyl-L-cysteine + Glycine => ADP + Reduced glutathione + H+ + Phosphate  (cytosol)
   Genes: ECSF_2746

94. Formaldehyde glutathione ligase (spontaneous), EC 4.4.1.22
   Formaldehyde + Reduced glutathione <=> Hydroxymethylglutathione  (cytosol)
   Genes: none (spontaneous)

95. Formaldehyde dehydrogenase, EC 1.1.1.284
   Hydroxymethylglutathione + NAD+ <=> S-Formylglutathione + H+ + NADH  (cytosol)
   Genes: ECSF_0327

96. S-Formylglutathione hydralase, EC 3.1.2.12
   S-Formylglutathione + H2O => Formate + Reduced glutathione + H+  (cytosol)
   Genes: ECSF_2036 or ECSF_0326

97. Glutathione oxidoreductase, EC 1.8.1.7
   Oxidized glutathione + H+ + NADPH <=> 2 Reduced glutathione + NADP+  (cytosol)
   Genes: ECSF_3320

98. Glutamyl-tRNA synthetase, EC 6.1.1.17, 6.1.1.24
   ATP + L-Glutamate + TRNA (Glu) => AMP + L-Glutamyl-tRNA(Glu) + Diphosphate  (cytosol)
   Genes: ECSF_2266

99. Glutamyl-tRNA reductase, EC 1.2.1.70
   L-Glutamyl-tRNA(Glu) + H+ + NADPH => L-Glutamate 1-semialdehyde + NADP+ + TRNA (Glu)  (cytosol)
   Genes: ECSF_1186

100. Glutamate-1-semialdehyde aminotransferase, EC 5.4.3.8
   L-Glutamate 1-semialdehyde <=> 5-Amino-4-oxopentanoate  (cytosol)
   Genes: ECSF_0171

101. Porphobilinogen synthase, EC 4.2.1.24
   2 5-Amino-4-oxopentanoate => 2 H2O + H+ + Porphobilinogen  (cytosol)
   Genes: ECSF_0333

102. Hydroxymethylbilane synthase, EC 2.5.1.61, 4.3.1.8
   H2O + 4 Porphobilinogen => Hydroxymethylbilane + 4 Ammonium  (cytosol)
   Genes: ECSF_3643

103. Uroporphyrinogen-III synthase, EC 4.2.1.75
   Hydroxymethylbilane => H2O + Uroporphyrinogen III  (cytosol)
   Genes: ECSF_3642

104. Uroporphyrinogen methyltransferase, EC 2.1.1.107
   2 S-Adenosyl-L-methionine + Uroporphyrinogen III => 2 S-Adenosyl-L-homocysteine + Dihydrosirohydrochlorin + H+  (cytosol)
   Genes: ECSF_3641 or ECSF_3195

105. Sirohydrochlorin dehydrogenase (NAD), EC 1.3.1.76
   Dihydrosirohydrochlorin + NAD+ => H+ + NADH + Sirohydrochlorin  (cytosol)
   Genes: ECSF_3195

106. Sirohydrochlorin cobaltochelatase, EC 4.99.1.3
   Co2+ + Dihydrosirohydrochlorin => Cobalt-precorrin-2 + 2 H+  (cytosol)
   Genes: ECSF_3195

107. Uroporphyrinogen decarboxylase (uroporphyrinogen III), EC 4.1.1.37
   4 H+ + Uroporphyrinogen III => 4 CO2 + Coproporphyrinogen III  (cytosol)
   Genes: ECSF_3851

108. Coproporphyrinogen oxidase (O2 required), EC 1.3.3.3
   Coproporphyrinogen III + 2 H+ + O2 => 2 CO2 + 2 H2O + Protoporphyrinogen IX  (cytosol)
   Genes: ECSF_2297